Model for the modulation of hypocotyl growth by SOB3
SUPPRESSOR OF PHYTOCHROME B4-#3 Represses Genes Associated with Auxin Signaling to Modulate Hypocotyl Growth. David S. Favero, et al. Plant Physiol. 2016 Aug;171(4):2701-2716. PMC4972272, F8

Model for the modulation of hypocotyl growth by SOB3. Increased temperature leads to hypocotyl elongation through a pathway that is at least partially mediated through YUC8 and SAUR19 subfamily members. Heat induces the expression of YUC8, which leads to enhanced auxin production. Auxin promotes physical interactions between SCFTIR1 and AUX/IAA repressors, inhibiting the activity of AUX/IAAs by promoting their degradation. This leads to the attenuation of posttranslational repression of ARF activity by AUX/IAAs, which in turn promotes the transcription of growth-promoting SAUR19 subfamily members. Based on the results of this study, we propose that SOB3 inhibits hypocotyl elongation by some combination of direct and indirect repression of SAUR19 subfamily member expression. SOB3 inhibits production of the hormone signal, auxin, by binding to the promoter of YUC8 and repressing its expression, which in turn leads to the inhibition of SAUR19 to SAUR24 transcription via the SCFTIR1-mediated auxin signaling pathway. Additionally, SAUR19 to SAUR24 are repressed directly at the transcriptional level by SOB3.
